# [histone H3]-lysine27 N-trimethyltransferase
EC 2.1.1.356
Class: Transferases > Transferring one-carbon groups > Methyltransferases
Systematic name: S-adenosyl-L-methionine:[histone H3]-L-lysine27 N6-trimethyltransferase
Also called: KMT6A (gene name); KMT6B (gene name); EZH1 (gene name); EZH2 (gene name)

Reaction:
* 3 S-adenosyl-L-methionine + a [histone H3]-L-lysine27 = 3 S-adenosyl-L-homocysteine + a [histone H3]-N6,N6,N6-trimethyl-L-lysine27 (overall reaction)
* (1a) S-adenosyl-L-methionine + a [histone H3]-L-lysine27 = S-adenosyl-L-homocysteine + a [histone H3]-N6-methyl-L-lysine27
* (1b) S-adenosyl-L-methionine + a [histone H3]-N6-methyl-L-lysine27 = S-adenosyl-L-homocysteine + a [histone H3]-N6,N6-dimethyl-L-lysine27
* (1c) S-adenosyl-L-methionine + a [histone H3]-N6,N6-dimethyl-L-lysine27 = S-adenosyl-L-homocysteine + a [histone H3]-N6,N6,N6-trimethyl-L-lysine27

Reactions in KEGG:
* Protein lysine + S-Adenosyl-L-methionine <=> Protein N6-methyl-L-lysine + S-Adenosyl-L-homocysteine (R03875)
* S-Adenosyl-L-methionine + Protein N6-methyl-L-lysine <=> S-Adenosyl-L-homocysteine + Protein N6,N6-dimethyl-L-lysine (R04866)
* S-Adenosyl-L-methionine + Protein N6,N6-dimethyl-L-lysine <=> S-Adenosyl-L-homocysteine + Protein N6,N6,N6-trimethyl-L-lysine (R04867)

Substrates:
* S-adenosyl-L-methionine; [histone H3]-L-lysine27; [histone H3]-N6-methyl-L-lysine27; [histone H3]-N6,N6-dimethyl-L-lysine27

Products:
* S-adenosyl-L-homocysteine; [histone H3]-N6,N6,N6-trimethyl-L-lysine27; [histone H3]-N6-methyl-L-lysine27; [histone H3]-N6,N6-dimethyl-L-lysine27

Pathways:
* Lysine degradation (map00310)
* Metabolic pathways (map01100)

Comment:
* This entry describes enzymes that successively methylate the L-lysine27 residue of histone H3 (H3K27), ultimately generating a trimethylated form. These modifications influence the binding of chromatin-associated proteins. The methylation of lysine27 leads to transcriptional repression of the affected target genes. The enzyme associates with other proteins to form a complex that is essential for activity. The enzyme can also methylate some non-histone proteins. cf. EC 2.1.1.369, [histone H3]-lysine27 N-methyltransferase and EC 2.1.1.371, [histone H3]-lysine27 N-dimethyltransferase.

Orthologs:
* [histone H3]-lysine27 N-trimethyltransferase EZH2 (EZH2, K11430): human EZH2; Arabidopsis MEA, SWN
* [histone H3]-lysine27 N-trimethyltransferase EZH1 (EZH1, K17451): human EZH1

History:
* EC 2.1.1.356 created 1976 as EC 2.1.1.43, modified 1982, modified 1983, part transferred 2019 to EC 2.1.1.356, modified 2020

References:
* Cao R et al. Role of histone H3 lysine 27 methylation in Polycomb-group silencing. Science 298:1039-43 (2002) PMID:12351676
* Kuzmichev A et al. Histone methyltransferase activity associated with a human multiprotein complex containing the Enhancer of Zeste protein. Genes Dev 16:2893-905 (2002) PMID:12435631
* Kirmizis A et al. Silencing of human polycomb target genes is associated with methylation of histone H3 Lys 27. Genes Dev 18:1592-605 (2004) PMID:15231737
* Schlesinger Y et al. Polycomb-mediated methylation on Lys27 of histone H3 pre-marks genes for de novo  methylation in cancer. Nat Genet 39:232-6 (2007) PMID:17200670
* Shen X et al. EZH1 mediates methylation on histone H3 lysine 27 and complements EZH2 in maintaining stem cell identity and executing pluripotency. Mol Cell 32:491-502 (2008) PMID:19026780
* Ezhkova E et al. EZH1 and EZH2 cogovern histone H3K27 trimethylation and are essential for hair follicle homeostasis and wound repair. Genes Dev 25:485-98 (2011) PMID:21317239
